Organism: Homo sapiens

Steps in order:

1. Passive I- efflux mediated by SLC5A8
Inputs: I- [cytosol]
Outputs: I- [extracellular region]
Catalyst: SLC5A8 [plasma membrane], iodide channel activity
SLC5A8 encodes the apical iodide transporter, AIT (also known as SMCT1). As well as functioning as a Na+-dependent monocarboxylate co-transporter, AIT mediates iodide transport from the thyrocyte into the colloid lumen through the apical membrane (Rodriguez AM et al, 2002). AIT, together with NIS (see previous reaction), mediates iodide transfer from blood to the colloid lumen of thyrocytes.
Where:
  I- = iodide
Evidence (PubMed): 12107270
Leads to: step 2

2. Na+/I- cotransport (influx) by the Na+/I- symporter
Inputs: Na+ [extracellular region] + I- [extracellular region]
Outputs: Na+ [cytosol] + I- [cytosol]
Catalyst: SLC5A5 [plasma membrane], sodium:iodide symporter activity
Human SLC5A5 encodes a Na+/I- symporter, NIS (Smanik et al. 1996). NIS is localized in the basolateral membrane facing the bloodstream and mediates iodide accumulation into thyrocytes. Defects in SLC5A5 cause congenital hypothyroidism due to dyshormonogenesis type 1 (CHDH1) (Fujiwara et al. 1997). NIS, together with AIT (see next reaction), mediates iodide transfer from blood to the colloid lumen of thyrocytes.
Evidence (PubMed): 8806637, 9171822
Leads to: step 1
Leads on, in another pathway, to: SLC26A4 exports I- to follicular lumen

Genes (sub-pathways included) (35): AHCYL2, SLC12A1, SLC12A2, SLC12A3, SLC12A4, SLC12A5, SLC12A6, SLC12A7, SLC13A1, SLC13A4, SLC17A1, SLC20A1, SLC20A2, SLC26A1, SLC26A11, SLC26A2, SLC26A3, SLC26A4, SLC26A6, SLC26A7, SLC26A9, SLC34A1, SLC34A2, SLC34A3, SLC4A1, SLC4A10, SLC4A2, SLC4A3, SLC4A4, SLC4A5, SLC4A7, SLC4A8, SLC4A9, SLC5A5, SLC5A8

Name of the pathway: SLC-mediated transport of inorganic anions
Reactome R-HSA-9958790; GO: transmembrane transport (GO:0055085)

Parent pathway: SLC-mediated transmembrane transport
Sub-pathways:
- Bicarbonate transporters
- Sodium-coupled sulphate, di- and tri-carboxylate transporters
- Sodium-coupled phosphate cotransporters
- Inorganic anion exchange by SLC26 transporters
- Cation-coupled Chloride cotransporters

This pathway serves as collection of reactions categorized as SLC-mediated transport of inorganic anions
Evidence (PubMed): 12739168, 16955105, 12759754, 17581921, 16461757